Organism: Homo sapiens

Steps, following the curated links (steps without a link are placed after those that make their inputs):

1. Ligation
ATP + NH3 + UTP -> Orthophosphate + ADP + CTP
Compartment: cell
Catalysed by: CTPS2 | CTPS (CTPS1)
Followed by: step 2

2. Hydrolysis
CTP + H2O -> Orthophosphate + CDP
Compartment: cell
Catalysed by: ENTPD3 | CANT1 | ENTPD1
Followed by: step 4, step 8

3. Hydrolysis
UTP + H2O -> UMP + Pyrophosphate
Compartment: cell
Catalysed by: ITPA
Where:
  UMP = uridine 5'-monophosphate
Followed by: step 28

4. Hydrolysis
H2O + CDP -> Orthophosphate + CMP
Compartment: cell
Catalysed by: ENTPD3 | CANT1 | ENTPD1
Where:
  CMP = cytidine 5'-monophosphate
Followed by: step 5

5. Dephosphorylation
CMP + H2O -> Cytidine + Orthophosphate
Compartment: cell
Catalysed by: NT5C3 (NT5C3A) | NT5C1B | NT5C2 | NT5E | NT5M | NT5C
Followed by: step 6

6. Hydrolysis
Cytidine + H2O -> NH3 + Uridine
Compartment: cell
Catalysed by: AICDA | CDA
Followed by: step 26

7. Phosphorylation
ATP + Cytidine -> ADP + CMP
Compartment: cell
Catalysed by: UCK2 | UCK1

8. Oxidation/reduction
CDP + Reduced thioredoxin -> H2O + dCDP + Oxidized thioredoxin
Compartment: cell
Catalysed by: RRM1 | RRM2
Where:
  Oxidized thioredoxin = thioredoxin disulfide

9. Hydrolysis
H2O + dUTP -> dUMP + Pyrophosphate
Compartment: cell
Catalysed by: DUT
Followed by: step 19

10. Hydrolysis
H2O + dUTP -> dUMP + Pyrophosphate
Compartment: cell
Catalysed by: ITPA
Followed by: step 19

11. Dephosphorylation
H2O + dCMP -> Deoxy-cytidine + Orthophosphate
Compartment: cell
Catalysed by: NT5C1B | NT5C | NT5C2 | NT5C3 (NT5C3A) | NT5E | NT5M
Where:
  dCMP = 2'-deoxycytosine 5'-monophosphate
  Deoxy-cytidine = 2'-deoxycytidine
Followed by: step 14

12. Phosphorylation
Deoxy-cytidine + ATP -> ADP + dCMP
Compartment: cell
Catalysed by: DCK
Followed by: step 13

13. Hydrolysis
dCMP + H2O -> NH3 + dUMP
Compartment: cell
Catalysed by: DCTD

14. Hydrolysis
H2O + Deoxy-cytidine -> NH3 + Deoxy-uridine
Compartment: cell
Catalysed by: AICDA | CDA
Where:
  Deoxy-uridine = 2'-deoxyuridine
Followed by: step 15

15. Phosphorylation
Deoxy-uridine + ATP -> ADP + dUMP
Compartment: cell
Catalysed by: TK1 | TK2

16. Hydrolysis
H2O + UTP -> Orthophosphate + UDP
Compartment: cell
Catalysed by: ENTPD1 | CANT1 | ENTPD3
Followed by: step 17, step 18

17. Hydrolysis
UDP + H2O -> UMP + Orthophosphate
Compartment: cell
Catalysed by: ENTPD5 | CANT1 | ENTPD4 | ENTPD6
Followed by: step 28

18. Hydrolysis
UDP + H2O -> UMP + Orthophosphate
Compartment: cell
Catalysed by: CANT1 | ENTPD3 | ENTPD1
Followed by: step 28

19. Methylation reaction
5,10-Methylene-tetrahydro-folic acid + dUMP -> 7,8-Dihydro-folic acid + dTMP
Compartment: cell
Catalysed by: TYMS
Where:
  5,10-Methylene-tetrahydro-folic acid = (6R)-5,10-methylenetetrahydrofolic acid
  7,8-Dihydro-folic acid = dihydrofolic acid
Followed by: step 24

20. Lyase process
5'-Orotidylic acid -> UMP + CO2
Compartment: cell
Catalysed by: UMPS
Where:
  5'-Orotidylic acid = orotidine 5'-phosphate
Followed by: step 28

21. Hydrolysis
H2O + dTTP -> dTDP + Orthophosphate
Compartment: cell
Catalysed by: ENTPD3 | CANT1 | ENTPD1
Followed by: step 22

22. Hydrolysis
dTDP + H2O -> dTMP + Orthophosphate
Compartment: cell
Catalysed by: CANT1 | ENTPD3 | ENTPD1
Followed by: step 24

23. Hydrolysis
H2O + 3-Ureido-2-methyl-propanoic acid -> (S)-3-Amino-2-methyl-propanoic acid + NH3 + CO2
Compartment: cell
Catalysed by: UPB1
Where:
  3-Ureido-2-methyl-propanoic acid = 3-ureidoisobutyric acid

24. Dephosphorylation
dTMP + H2O -> Orthophosphate + Thymidine
Compartment: cell
Catalysed by: NT5E | NT5C | NT5C2 | NT5M | NT5C3 (NT5C3A) | NT5C1B

25. Hydrolysis
H2O + Ureido-propanoic acid -> NH3 + beta-Alanine + CO2
Compartment: cell
Catalysed by: UPB1
Where:
  Ureido-propanoic acid = N-carbamoyl-beta-alanine

26. Phosphorylation
ATP + Uridine -> UMP + ADP
Compartment: cell
Catalysed by: UCK1 | UCK2

27. Phosphorylation
ATP + Thymidine -> dTMP + ADP
Compartment: cell
Catalysed by: TK1 | TK2

28. Dephosphorylation
UMP + H2O -> Uridine + Orthophosphate
Compartment: cell
Catalysed by: NT5C | NT5C1B | NT5E | NT5C3 (NT5C3A) | NT5M | NT5C2

29. Methylation reaction
L-Aspartic acid + Carbamoyl phosphate -> Orthophosphate + N-Carbamoyl-L-aspartic acid
Compartment: cell
Catalysed by: CAD

30. Oxidation/reduction
Reduced thioredoxin + UDP -> H2O + Oxidized thioredoxin + dUDP
Compartment: cell
Catalysed by: RRM1 | RRM2

Participating genes (sub-pathways included) (45): AICDA, AK3, CAD, CANT1, CDA, CMPK1, CTPS1, CTPS2, DCK, DCTD, DHODH, DPYD, DPYS, DTYMK, DUT, ENTPD1, ENTPD3, ENTPD4, ENTPD5, ENTPD6, ITPA, NME1, NME2, NME3, NME4, NME5, NME6, NME7, NT5C, NT5C1B, NT5C2, NT5C3A, NT5E, NT5M, RRM1, RRM2, TK1, TK2, TYMP, TYMS, UCK1, UCK2, UMPS, UPB1, UPP1

Name of the pathway: Pyrimidine Nucleotides and Nucleosides metabolism ( Pyrimidine Nucleotides and Nucleosides metabolism )
INOH (Pathway Commons 12) MI0036728; GO: pyrimidine nucleotide metabolic process (GO:0006220)

Sub-pathways:
- ATP + UDP = ADP + UTP ( Pyrimidine Nucleotides and Nucleosides metabolism ) (followed by: ; ; ; )
- UTP + AMP = UDP + ADP ( Pyrimidine Nucleotides and Nucleosides metabolism ) (followed by: ; ; ; )
- ATP + CDP = ADP + CTP ( Pyrimidine Nucleotides and Nucleosides metabolism ) (followed by: ; )
- ATP + CMP = ADP + CDP ( Pyrimidine Nucleotides and Nucleosides metabolism ) (followed by: ; )
- ATP + dUDP = ADP + dUTP ( Pyrimidine Nucleotides and Nucleosides metabolism ) (followed by: ; )
- ATP + dCMP = ADP + dCDP ( Pyrimidine Nucleotides and Nucleosides metabolism ) (followed by: ; )
- ATP + dUMP = ADP + dUDP ( Pyrimidine Nucleotides and Nucleosides metabolism ) (followed by: )
- 5'-Orotidylic acid + Pyrophosphate = Orotic acid + D-5-Phospho-ribosyl 1-diphosphate ( Pyrimidine Nucleotides and Nucleosides metabolism ) (followed by: )
- ATP + dTDP = ADP + dTTP ( Pyrimidine Nucleotides and Nucleosides metabolism ) (followed by: )
- 5,6-Dihydro-thymine + H2O = 3-Ureido-2-methyl-propanoic acid ( Pyrimidine Nucleotides and Nucleosides metabolism ) (followed by: )
- ATP + dTMP = ADP + dTDP ( Pyrimidine Nucleotides and Nucleosides metabolism ) (followed by: )
- 5,6-Dihydro-uracil + H2O = Ureido-propanoic acid ( Pyrimidine Nucleotides and Nucleosides metabolism ) (followed by: )
- Uridine + Orthophosphate = Uracil + D-Ribose 1-phosphate ( Pyrimidine Nucleotides and Nucleosides metabolism ) (followed by: )
- Thymidine + Orthophosphate = 2-Deoxy-D-ribose 1-phosphate + Thymine ( Pyrimidine Nucleotides and Nucleosides metabolism ) (followed by: )
- ATP + UMP = ADP + UDP ( Pyrimidine Nucleotides and Nucleosides metabolism ) (followed by: )
- ATP + dCDP = ADP + dCTP ( Pyrimidine Nucleotides and Nucleosides metabolism )
- (S)-Dihydro-orotic acid + H2O = N-Carbamoyl-L-aspartic acid ( Pyrimidine Nucleotides and Nucleosides metabolism )
- NADP+ + 5,6-Dihydro-thymine = NADPH + Thymine ( Pyrimidine Nucleotides and Nucleosides metabolism )
- Deoxy-uridine + Orthophosphate = 2-Deoxy-D-ribose 1-phosphate + Uracil ( Pyrimidine Nucleotides and Nucleosides metabolism )
- (S)-Dihydro-orotic acid + O2 = Orotic acid + H2O2 ( Pyrimidine Nucleotides and Nucleosides metabolism )
- NADP+ + 5,6-Dihydro-uracil = NADPH + Uracil ( Pyrimidine Nucleotides and Nucleosides metabolism )